# calvin cycle
KEGG reaction R13205

Equation:
9 ATP + 6 NADPH + 3 CO2 + 5 H2O + 6 H+ <=> 9 ADP + 6 NADP+ + D-Glyceraldehyde 3-phosphate + 8 Orthophosphate

Compounds:
- H2O (C00001, H2O)
- ATP (C00002, C10H16N5O13P3)
- NADPH (C00005, C21H30N7O17P3)
- NADP+ (C00006, C21H29N7O17P3)
- ADP (C00008, C10H15N5O10P2)
- Orthophosphate (C00009, H3PO4)
- CO2 (C00011, CO2)
- H+ (C00080, H)
- D-Glyceraldehyde 3-phosphate (C00118, C3H7O6P)

Comment:
- Defined by: 3 R01523 + 3 R00024 + 6 R01512 + 6 R01063 + 2 R01015 + R01068 + R00762 + R01067 + R01829 + R01845 + R01641 + R01056 + 2 R01529
